Relations of Homo sapiens POU3F3 in Comparative Toxicogenomics Database, through Pathway Commons
Gene-to-gene relations here were derived automatically, often by joining two papers through a shared chemical. They need not mean that one gene acts on the other.

POU3F3 has its state changed by OGA.
POU3F3 is affected by Resveratrol [PMID 23557933]; acrylamide [PMID 32763439]; aflatoxin B1 [PMID 22100608]; arsenite(3-) [PMID 23974009]; benzo[a]pyrene [PMID 27901495]; butanal [PMID 26079696]; enzyme inhibitor [PMID 23301498]; panobinostat [PMID 26272509]; paracetamol [PMID 29067470]; pinostrobin [PMID 37777166]; valproic acid [PMID 26272509, 28001369, 29154799].